IFT56: pathway-derived functional interactions
Reactome functional interaction network. Organism: Homo sapiens.

IFT56 is functionally linked, without direction, to [same complex, shared input] CLUAP1, DYNC2H1, DYNC2I1, DYNC2I2, DYNC2LI1, DYNLL1, DYNLL2, DYNLRB1, DYNLRB2, IFT122, IFT140, IFT172, IFT20, IFT22, IFT25, IFT27, IFT43, IFT46, IFT52, IFT57, IFT70B, IFT74, IFT80, IFT81, IFT88, KIF3A, KIF3B, KIF3C, KIFAP3, TRAF3IP1, TTC21B, WDR19, WDR35.